(R)-3-hydroxy-(13Z)-eicosenoyl-CoA (cpd40764) in ModelSEED biochemistry

formula C41H68N7O18P3S, charge -4; SMILES CCCCCC/C=C\CCCCCCCCC[C@@H](O)CC(=O)SCCNC(=O)CCNC(=O)[C@H](O)C(C)(C)COP(=O)([O-])OP(=O)([O-])OC[C@H]1O[C@@H](n2cnc3c(N)ncnc32)[C@H](O)[C@@H]1OP(=O)([O-])[O-]; InChIKey MNTYKYKLBOOZFS-ZCOJPPKVSA-J

Synonyms: (3R,13Z)-3-hydroxyeicosenoyl-CoA(4-); (3R,13Z)-3-hydroxyeicosenoyl-coenzyme A(4-); (3R,13Z)-3-hydroxyicosenoyl-coenzyme A(4-); (R)-3-OH-C20:1(omega-7)-CoA(4-); (R)-3-hydroxy-(13Z)-eicosenoyl-CoA(4-); (R)-3-hydroxy-(13Z)-eicosenoyl-coenzyme A(4-); (R)-3-hydroxy-(13Z)-icosenoyl-CoA(4-); (R)-3-hydroxy-(13Z)-icosenoyl-coenzyme A(4-)

ChEBI 76561

Formed in:
- NADPH + H+ + 3-oxo-(13Z)-eicosenoyl-CoA <=> NADP + (R)-3-hydroxy-(13Z)-eicosenoyl-CoA (rxn51043)
Consumed in:
- (R)-3-hydroxy-(13Z)-eicosenoyl-CoA <=> H2O + (2E,13Z)-eicosadienoyl-CoA (rxn51044)